# Cell division protein FtsN (ftsN, b3933, UniProt P29131)

Organism: Escherichia coli K-12 MG1655
General function: cell division
Specific function: Essential cell division protein. May play a role in the assembly or stability of the septation machinery. May interact with FtsA, PBP3 and FtsQ.

## Gene Ontology
Function: barrier septum assembly; cell division; cell septum; integral component of membrane; plasma membrane